lexA regulon
Escherichia coli K-12 MG1655, CoryneRegNet 7

Regulator gene: b4043, DNA-binding transcriptional repressor LexA

Repressed targets (46):
Operon starting at b2699
  - recX (b2698), RecA inhibitor RecX: experimental (RegulonDB)
  - recA (b2699), DNA recombination/repair protein RecA: site TACTGTATGCTCATACAGTA, experimental (RegulonDB)
- uvrA (b4058), UvrABC excision nuclease subunit A: site ACCTGAATGAATATACAGTA, experimental (RegulonDB)
- polB (b0060), DNA polymerase II: site GGCTGTGGTTTTATACAGTC, experimental (RegulonDB)
Operon starting at b0231
  - yafO (b0233), ribosome-dependent mRNA interferase toxin YafO: experimental (RegulonDB)
  - yafN (b0232), antitoxin YafN: experimental (RegulonDB)
  - yafP (b0234), putative N-acetyltransferase YafP: experimental (RegulonDB)
  - dinB (b0231), DNA polymerase IV: site CACTGTATACTTTACCAGTG, experimental (RegulonDB)
- ydjM (b1728), inner membrane protein YdjM: site CACTGTATAAAAATCCTATA and TACTGTACGTATCGACAGTT, experimental (RegulonDB)
- hokE (b4415), small toxic polypeptide HokE: site CACTGTATAAATAAACAGCT, experimental (RegulonDB)
- symE (b4347), nucleoid-associated protein SymE: site ACCTGTATATATCATCAGTA, experimental (RegulonDB)
Operon starting at b3065
  - dnaG (b3066), DNA primase: experimental (RegulonDB)
  - rpsU (b3065), 30S ribosomal subunit protein S21: site AAGCTGGCGTTGATGCCAGC, experimental (RegulonDB)
  - rpoD (b3067), RNA polymerase sigma factor RpoD: experimental (RegulonDB)
Operon starting at b1914
  - uvrY (b1914), DNA-binding transcriptional activator UvrY: site TACCGGATCGTTTCACAGTA, experimental (RegulonDB)
  - uvrC (b1913), UvrABC excision nuclease subunit C: experimental (RegulonDB)
Operon starting at b4043
  - lexA (b4043), DNA-binding transcriptional repressor LexA: site AACTGTATATACACCCAGGG and CTCTGGTTTATTGTGCAGTT and TGCTGTATATACTCACAGCA, experimental (RegulonDB)
  - dinF (b4044), DNA damage-inducible protein F: experimental (RegulonDB)
- uvrB (b0779), UvrABC excision nuclease subunit B: site AACTGTTTTTTTATCCAGTA, experimental (RegulonDB)
Operon starting at b2821
  - recD (b2819), exodeoxyribonuclease V subunit RecD: experimental (RegulonDB)
  - ptrA (b2821), protease 3: site ATGTTTATATAACCATCAGT, experimental (RegulonDB)
  - recB (b2820), exodeoxyribonuclease V subunit RecB: experimental (RegulonDB)
- ftsK (b0890), cell division DNA translocase FtsK: site TCCTGTTAATCCATACAGCA, experimental (RegulonDB)
- dinQ (b4613), membrane toxin DinQ: site AACTGGATAATCATACAGTA and TGCAGGTTATAAAACCAGCA, experimental (RegulonDB)
Operon starting at b1861
  - ruvA (b1861), Holliday junction branch migration complex subunit RuvA: site TGCTGGATAGATATCCAGCG and GCTGGATAGATATCCAGCGA and GAACTGAAAAATGGCACAGT and AACTGAAAAATGGCACAGTA, experimental (RegulonDB)
  - ruvB (b1860), Holliday junction branch migration complex subunit RuvB: experimental (RegulonDB)
Operon starting at b0799
  - dinG (b0799), ATP-dependent DNA helicase DinG: site TATTGGCTGTTTATACAGTA, experimental (RegulonDB)
  - ybiB (b0800), nonspecific DNA-binding protein YbiB: experimental (RegulonDB)
- cho (b1741), excinuclease Cho: site CACTGGATAGATAACCAGCA, experimental (RegulonDB)
Operon starting at b0707
  - phr (b0708), deoxyribodipyrimidine photolyase: site GCCTGGCTTTCAGGGCAGCG and GGCTGCGCTTATCGACAGTT, experimental (RegulonDB)
Operon starting at b0226
  - dinJ (b0226), antitoxin/DNA-binding transcriptional repressor DinJ: site TGCTGTATATTTATTCAGCT, experimental (RegulonDB)
  - yafQ (b0225), ribosome-dependent mRNA interferase toxin YafQ: experimental (RegulonDB)
- insK (b3558), IS150 conserved protein InsB: experimental (RegulonDB)
- ybfE (b0685), ribbon-helix-helix domain-containing protein YbfE: site CGCTGGGTTTTTAATCAGTT, experimental (RegulonDB)
- dinI (b1061), DNA damage-inducible protein I: site TACTGGTTATTTATACAGGT, experimental (RegulonDB)
- uvrD (b3813), DNA helicase II: site ATCTGTATATATACCCAGCT, experimental (RegulonDB)
- yebG (b1848), DNA damage-inducible protein YebG: site AACTGTGATTTTATACAGTA, experimental (RegulonDB)
Operon starting at b1183
  - umuC (b1184), DNA polymerase V catalytic protein: experimental (RegulonDB)
  - umuD (b1183), DNA polymerase V protein UmuD: site ATCTGCTGGCAAGAACAGAC and TACTGTATATAAAAACAGTA, experimental (RegulonDB)
- dinD (b3645), DNA damage-inducible protein D: site AACTGTATATAAATACAGTT, experimental (RegulonDB)
- sbmC (b2009), DNA gyrase inhibitor: site TACTGTTTTTATATACAGTA, experimental (RegulonDB)
- ssb (b4059), ssDNA-binding protein: site TACTGTATATTCATTCAGGT, experimental (RegulonDB)
- sulA (b0958), cell division inhibitor SulA: site AGTTACTGTATGGATGTACA, experimental (RegulonDB)
- tisB (b4618), membrane-depolarizing toxin TisB: site TACTGTTTATTTATACAGTA, experimental (RegulonDB)
- recN (b2616), DNA repair protein RecN: site TACTGTATATAAAACCAGTT and TACTGTACACAATAACAGTA, experimental (RegulonDB)
- recQ (b3822), ATP-dependent DNA helicase RecQ: site CTGTTTTTATTTCAG, experimental (RegulonDB)
